One subsystem of Fuentealb2016 - Genome-scale metabolic reconstruction (iPF215) of Piscirickettsia salmonis LF-89 (BioModels MODEL1610250000), a genome-scale metabolic model of Piscirickettsia salmonis: 1 reaction.

1. trans formamida
   Formamide (cpd00378_c0_c) → Formamide  (cytoplasm) Closed in the default model.

Subsystem: 1-exporte formamide